# PDC6, indolepyruvate decarboxylase 6 (Saccharomyces cerevisiae S288c)

Lipid-related gene in the LIPID MAPS Proteome Database (LMP007457). Gene ID 852978. UniProt P26263.

Synonyms: -
EC Number: 4.1.1.1;
Catalytic Activity: 3-(indol-3-yl)pyruvate = 2-(indol-3- yl)acetaldehyde + CO(2).
Catalytic Activity: A 2-oxo acid + an aldehyde = A 2-hydroxy ketone + CO(2).
Catalytic Activity: A 2-oxo acid = an aldehyde + CO(2).
Catalytic Activity: An aldehyde + an aldehyde = A 2-hydroxy ketone.
Catalytic Activity: Phenylpyruvate = phenylacetaldehyde + CO(2).
Catalytic Activity: Pyruvate = Acetaldehyde + CO(2).
Cofactor: Name=Mg(2+); Xref=ChEBI:CHEBI:18420; Evidence={ECO:0000250}; Note=Binds 1 Mg(2+) per subunit. {ECO:0000250};
Cofactor: Name=Mg(2+); Xref=ChEBI:CHEBI:18420; Evidence= ; Note=Binds 1 Mg(2+) per subunit. ;
Cofactor: Name=thiamine diphosphate; Xref=ChEBI:CHEBI:58937; Evidence={ECO:0000250}; Note=Binds 1 thiamine pyrophosphate per subunit. {ECO:0000250};
Cofactor: Name=thiamine diphosphate; Xref=ChEBI:CHEBI:58937; Evidence= ; Note=Binds 1 thiamine pyrophosphate per subunit. ;
Function: Minor of three pyruvate decarboxylases (PDC1, PDC5, PDC6) implicated in the nonoxidative conversion of pyruvate to acetaldehyde and carbon dioxide during alcoholic fermentation. Most of the produced acetaldehyde is subsequently reduced to ethanol, but some is required for cytosolic acetyl-CoA production for biosynthetic pathways. The enzyme is also one of five 2-oxo acid decarboxylases (PDC1, PDC5, PDC6, ARO10, and THI3) able to decarboxylate more complex 2-oxo acids (alpha-keto-acids) than pyruvate, which seem mainly involved in amino acid catabolism. Here the enzyme catalyzes the decarboxylation of amino acids, which, in a first step, have been transaminated to the corresponding 2-oxo acids. In a third step, the resulting aldehydes are reduced to alcohols, collectively referred to as fusel oils or alcohols. Its preferred substrates are the transaminated amino acids valine, isoleucine, phenylalanine, and tryptophan, whereas leucine is no substrate. In a side-reaction the carbanionic intermediate (or active aldehyde) generated by decarboxylation or by activation of an aldehyde can react with an aldehyde via condensation (or carboligation) yielding a 2-hydroxy ketone, collectively called acyloins. The expression level of this protein in the presence of fermentable carbon sources is so low that it can not compensate for the other two pyruvate decarboxylases to sustain fermentation. {ECO:0000269 PubMed:10234824, ECO:0000269 PubMed:10753893, ECO:0000269 PubMed:11141278, ECO:0000269 PubMed:12499363, ECO:0000269 PubMed:12902239, ECO:0000269 PubMed:9341119, ECO:0000269 PubMed:9748245}.
Induction: Expression is very low in the presence of fermentable carbon sources, but is induced, in contrast to PDC5, by ethanol.
Pathway: Amino-acid degradation; Ehrlich pathway.
Pathway: Fermentation; ethanol fermentation.
Similarity: Belongs to the TPP enzyme family
Similarity: Belongs to the TPP enzyme family. {ECO:0000305}.
Subcellular Location: Cytoplasm .
Subcellular Location: Cytoplasm {ECO:0000269 PubMed:14562095}.
Subunit: Homotetramer
Subunit: Homotetramer. {ECO:0000250}.
KEGG pathways: Biosynthesis of secondary metabolites; Glycolysis / Gluconeogenesis; Metabolic pathways
BioCyc pathways: acetaldehyde biosynthesis; acetoin biosynthesis III; butanol and isobutanol biosynthesis (engineered); isoleucine degradation; isoleucine degradation II; phenylalanine degradation; phenylalanine degradation II (anaerobic); phenylalanine degradation III; pyruvate fermentation to acetate VIII; pyruvate fermentation to ethanol II; pyruvate fermentation to isobutanol (engineered); superpathway of acetoin and butanediol biosynthesis; tryptophan degradation VIII (to tryptophol); tyrosine degradation; tyrosine degradation III; valine degradation; valine degradation II
GO function: magnesium ion binding (IEA); pyruvate decarboxylase activity (IDA); thiamine pyrophosphate binding (IEA)
GO process: aromatic amino acid family catabolic process to alcohol via Ehrlich pathway (IGI); branched-chain amino acid catabolic process (IEA); ethanol metabolic process (IMP); L-phenylalanine catabolic process (IGI); tryptophan catabolic process (IGI)
GO component: cytoplasm (IEA)
Domains: DHS-like NAD/FAD-binding domain; TPP-binding enzyme, conserved site; Thiamin diphosphate-binding fold; Thiamine pyrophosphate (TPP)-dependent enzyme; Thiamine pyrophosphate enzyme, C-terminal TPP-binding; Thiamine pyrophosphate enzyme, N-terminal TPP-binding domain; Thiamine pyrophosphate enzyme, central domain